# UxuR regulon

Organism: Bacillus licheniformis DSM 13
Source: RegPrecise 3
Regulator type: Transcription factor
Regulation mode: repressor
Size: 5 genes in 2 operons
Method: comparative genomics reconstruction; positions are relative to the first gene's start codon

Regulated operons:
- uxuP-uxuQ-uxuM-aguA. Sites: AAATAACAACGTTGTTATTA at -391 (score 7); AAATAACAACGTTGTTAAAG at -326 (score 6.5); TTTTAACAACGTTGTTAAAC at -277 (score 6.4). Genes: uxuP (BLi02120): Predicted glucuronate TRAP-type transporter, periplasmic component; uxuQ (BLi02119): Predicted glucuronate TRAP-type transporter, small permease component; uxuM (BLi02118): Predicted glucuronate TRAP-type transporter, large permease component; aguA (BLi02117): Alpha-glucosidase (EC 3.2.1.20).
- uxuR. Sites: GTTTAACAACGTTGTTAAAA at -201 (score 6.4); CTTTAACAACGTTGTTATTT at -152 (score 6.5); TAATAACAACGTTGTTATTT at -87 (score 7). Genes: uxuR (BLi02121): Predicted glucuronate utilization transcriptional regulator UxuR, LacI family.

Biological process: Glucuronate utilization
Regulator family: LacI
Regulator locus tag: BLi02121
Regulog: UxuR - Bacillales
